# 5-methoxy-3-(1,2,3,6-tetrahydropyridin-4-yl)-1H-indole
Type: chemical
Organism: Homo sapiens
Identifier: CHEBI:92005

Targets:
- 5-methoxy-3-(1,2,3,6-tetrahydropyridin-4-yl)-1H-indole (chemical) up-regulates the activity of HTR1A by chemical activation. PMID 9760039